PEX6 (SGD:S000005273)
GO-CAM causal activity model. Organism: Saccharomyces cerevisiae S288C.

Annotated activities:
- PEX6 has ATP hydrolysis activity [mutant phenotype: PMID 15634331]
- PEX6 acts in protein import into peroxisome matrix, receptor recycling [genetic interaction: PMID 16007078]
- PEX6 acts in protein unfolding (part of protein import into peroxisome matrix) [direct assay: PMID 29321502]
Other statements:
- PEX6 (located in cytosol) [direct assay: PMID 12808025]
- PEX6 (located in peroxisome) [direct assay: PMID 12808025]